CYB5 (SGD:S000005055)
Organism: Saccharomyces cerevisiae S288C
Type: Gene Ontology causal activity model

Annotated activities:
- CYB5 has electron transfer activity [direct assay: PMID 10622712]
- CYB5 acts in sterol biosynthetic process [direct assay: PMID 10622712]
Other statements:
- CYB5 (located in endoplasmic reticulum membrane) [direct assay: PMID 12514182]
- CYB5 (located in endoplasmic reticulum) [high throughput direct assay: PMID 26928762]